Reaction: H(+) (MNXM1) + dihydroGG-chl a (MNXM511441) + NADPH (MNXM738702) = NADP(+) (MNXM5) + tetrahydroGG-chl a (MNXM683502)
Mass and charge balanced.

The same reaction in each source database:
- ModelSEED: NADPH + H+ + dihydroGG-chl a = NADP + tetrahydroGG-chl a

Names: RXN-7665.c; RXN-7665.d
EC numbers: 1.3.1.-
Source identifiers: ModelSEED rxn24360, ModelSEED rxn24361
MetaNetX MNXR176978
